NPFFR1
Organism: Homo sapiens
Protein name: Neuropeptide FF receptor 1

Ligands in cell-cell communication lists:
1. NPFF (Pro-FMRFamide-related neuropeptide FF): listed by CellChatDB (via LIANA), CellChatDB v2, CellPhoneDB v5, CellTalkDB, Cellinker (via LIANA), ConnectomeDB2025, Guide to Pharmacology (via LIANA), LIANA consensus, LRdb, NicheNet v1, NicheNet v2, OmniPath ligrecextra, Pavlicev 2017, Qiao 2014, Ramilowski 2015, connectomeDB2020, iTALK; NPFF signalling; secreted signaling; KEGG: hsa04080; Signaling by Neuropeptide precursor; ligand-receptor; secreted ligand; literature supported; stimulation; PMID 11024015, 12242085, 17011599, 12421602, 11481330
2. NPVF (Pro-FMRFamide-related neuropeptide VF): listed by CellChatDB (via LIANA), CellChatDB v2, CellPhoneDB (via LIANA), CellTalkDB, Cellinker (via LIANA), ConnectomeDB2025, Guide to Pharmacology (via LIANA), HPMR (via LIANA), LIANA consensus, LRdb, NicheNet v1, NicheNet v2, OmniPath ligrecextra, Pavlicev 2017, Ramilowski 2015, connectomeDB2020, iTALK; NPVF signalling; secreted signaling; secreted ligand; literature supported; stimulation; PMID 29106375, 11024015, 12242085, 12421602, 17337079, 11481330
3. KISS1 (Metastasis-suppressor KiSS-1): listed by ConnectomeDB2025, NicheNet v1; inferred from the human pair; predicted; PMID 24900254
4. PPY (Pancreatic polypeptide prohormone): listed by NicheNet v1, NicheNet v2
5. QRFP (Orexigenic neuropeptide QRFP): listed by ConnectomeDB2025, NicheNet v1; predicted; PMID 23911743
6. (-)-Morphine: listed by MetaLinksDB; metabolite binding; score 451
7. 2-Arachidonyl Glycerol ether: listed by MetaLinksDB; metabolite binding; score 205
8. AGT (Angiotensinogen): listed by NicheNet v1; predicted
9. ANXA1 (Annexin A1): listed by NicheNet v1; predicted
10. APP (Amyloid-beta precursor protein): listed by NicheNet v1; predicted
11. AVP (Vasopressin-neurophysin 2-copeptin): listed by NicheNet v1; predicted
12. Acetaldehyde: listed by MetaLinksDB; metabolite binding; score 322
13. Acetylcholine: listed by MetaLinksDB; metabolite activation; score 921
14. Adenosine: listed by MetaLinksDB; metabolite binding; score 294
15. Alfentanil: listed by MetaLinksDB; metabolite binding; score 273
16. Amitriptyline: listed by MetaLinksDB; metabolite binding; score 286
17. Amoxapine: listed by MetaLinksDB; metabolite binding; score 214
18. Amphetamine: listed by MetaLinksDB; metabolite binding; score 275
19. Anandamide: listed by MetaLinksDB; metabolite binding; score 211
20. CCK (Cholecystokinin): listed by NicheNet v1; predicted
21. Carvedilol: listed by MetaLinksDB; metabolite binding; score 274
22. Chlorpromazine: listed by MetaLinksDB; metabolite binding; score 267
23. Ciprofloxacin: listed by MetaLinksDB; metabolite binding; score 282
24. Clenbuterol: listed by MetaLinksDB; metabolite binding; score 276
25. Cyclohexylamine: listed by MetaLinksDB; metabolite binding; score 307
26. D-Mannose: listed by MetaLinksDB; metabolite binding; score 322
27. Desipramine: listed by MetaLinksDB; metabolite binding; score 280
28. Dopamine: listed by MetaLinksDB; metabolite binding; score 274
29. EDN1 (Endothelin-1): listed by NicheNet v1; predicted
30. EDN2 (Endothelin-2): listed by NicheNet v1; predicted
31. EDN3 (Endothelin-3): listed by NicheNet v1; predicted
32. F2 (Prothrombin): listed by NicheNet v1; predicted
33. GAST (Gastrin): listed by NicheNet v1; predicted
34. GCG (Pro-glucagon): listed by NicheNet v1; predicted
35. GHRL (Appetite-regulating hormone): listed by NicheNet v1; predicted
36. GNRH1 (Progonadoliberin-1): listed by NicheNet v1; predicted
37. GRP (Gastrin-releasing peptide): listed by NicheNet v1; predicted
38. Glycine: listed by MetaLinksDB; metabolite binding; score 283
39. HCRT (Hypocretin neuropeptide precursor): listed by NicheNet v1; predicted
40. Histamine: listed by MetaLinksDB; metabolite binding; score 935; metabolite activation
41. KNG1 (Kininogen-1): listed by NicheNet v1; predicted
42. NMB (Neuromedin-B): listed by NicheNet v1; predicted
43. NMS (Neuromedin-S): listed by NicheNet v1; predicted
44. NMU (Neuromedin-U): listed by NicheNet v1; predicted
45. NPS (Neuropeptide S): listed by NicheNet v1; predicted
46. NTS (Neurotensin/neuromedin N): listed by NicheNet v1; predicted
47. Norepinephrine: listed by MetaLinksDB; metabolite binding; score 928
48. Nortriptyline: listed by MetaLinksDB; metabolite binding; score 286
49. OXT (Oxytocin-neurophysin 1 proprotein): listed by NicheNet v1; predicted
50. Oxymetazoline: listed by MetaLinksDB; metabolite binding; score 270
51. PA(16:0/16:0): listed by MetaLinksDB; metabolite binding; score 322
52. PE(16:0/16:0): listed by MetaLinksDB; metabolite binding; score 322
53. PMCH (Pro-MCH): listed by NicheNet v1; predicted
54. PRLH (Prolactin-releasing peptide): listed by ConnectomeDB2025; PMID 23911743
55. PROK1 (Prokineticin-1): listed by NicheNet v1; predicted
56. PROK2 (Prokineticin-2): listed by NicheNet v1; predicted
57. Palmitic acid: listed by MetaLinksDB; metabolite binding; score 945; metabolite activation
58. Polyoxyethylene 40 monostearate: listed by MetaLinksDB; metabolite binding; score 287
59. Prazosin: listed by MetaLinksDB; metabolite binding; score 366
60. Prostaglandin E1: listed by MetaLinksDB; metabolite binding; score 271
61. Prostaglandin E2: listed by MetaLinksDB; metabolite binding; score 937
62. Retinal: listed by MetaLinksDB; metabolite binding; score 322
63. SAA1 (Serum amyloid A-1 protein): listed by NicheNet v1; predicted
64. Serotonin: listed by MetaLinksDB; metabolite binding; score 928
65. TAC1 (Protachykinin-1): listed by NicheNet v1; predicted
66. TAC3 (Tachykinin-3): listed by NicheNet v1; predicted
67. TRH (Pro-thyrotropin-releasing hormone): listed by NicheNet v1; predicted
68. Tamsulosin: listed by MetaLinksDB; metabolite binding; score 325
69. Thioproperazine: listed by MetaLinksDB; metabolite binding; score 275
70. Thromboxane A2: listed by MetaLinksDB; metabolite inhibition; score 921
71. Thymidine: listed by MetaLinksDB; metabolite binding; score 205
72. Trazodone: listed by MetaLinksDB; metabolite binding; score 209
73. Trehalose: listed by MetaLinksDB; metabolite binding; score 322
74. UTS2 (Urotensin-2): listed by NicheNet v1; predicted
75. UTS2B (Urotensin-2B): listed by NicheNet v1; predicted
76. Uridine 5'-diphosphate: listed by MetaLinksDB; metabolite binding; score 917
77. Valsartan: listed by MetaLinksDB; metabolite binding; score 417; metabolite activation
78. XCL1 (Lymphotactin): listed by NicheNet v1; predicted
79. XCL2 (Cytokine SCM-1 beta): listed by NicheNet v1; predicted
80. beta-Ionone: listed by MetaLinksDB; metabolite binding; score 322